CALB2 (calbindin 2)
Signalling relations curated in SPIKE. Organism: Homo sapiens.

- Interacts with: TUBA4A (IP) [PMID 16189514]